RCC2: pathway-derived functional interactions
Reactome functional interaction network. Organism: Homo sapiens.

RCC2 is acted on by [catalysis, same complex, shared input] PLK1.
RCC2 is acted on by [catalysis] CCNB1, CCNB2, CDK1, ESPL1.
RCC2 is functionally linked, without direction, to [same complex, same reaction, shared input] CDC42, DIAPH2.
RCC2 is functionally linked, without direction, to [same complex, shared input] AHCTF1, AURKB, B9D2, BIRC5, BUB1, BUB1B, BUB3, CDC20, CDCA5, CDCA8, CENPA, CENPC, CENPE, CENPF, CENPH, CENPI, CENPK, CENPL, CENPM, CENPN, CENPO, CENPP, CENPQ, CENPS, CENPT, CENPU, CKAP5, CLASP1, CLASP2, CLIP1, DSN1, DYNC1H1, DYNC1I1, DYNC1I2, DYNC1LI1, DYNC1LI2, DYNLL1, DYNLL2, EML4, ERCC6L, INCENP, ITGB3BP, KIF18A, KIF2A, KIF2B, KIF2C, KNL1, KNTC1, MAD1L1, MAD2L1, MAPRE1, MIS12, NDC80, NDE1, NDEL1, NSL1, NUDC, NUF2, NUP107, NUP133, NUP160, NUP37, NUP43, NUP85, NUP98, PAFAH1B1, PDS5A, PDS5B, PMF1, PPP1CC, RAD21, RANBP2, RANGAP1, RPS27, SEC13, SEH1L, SGO1, SGO2, SKA1, SKA2, SMC1A, SMC3, SPC24, SPC25, SPDL1, STAG1, STAG2, TAOK1, WAPL, XPO1, ZW10, ZWILCH, ZWINT.